PIK3R2: innate immunity interactions
Curated in InnateDB. Organism: Homo sapiens.

Complex of 4 interactors (physical association). affinity chromatography technology, kidney cell line, PMID 12052866
PIK3R2 interacts with AXL (physical association). far western blotting, PMID 9178760; coimmunoprecipitation, kidney cell line, PMID 9178760
PIK3R2 physically interacts with PIK3CA (physical interaction). coimmunoprecipitation, platelet, blood, PMID 12147247
PIK3R2 physically interacts with PIK3CD (physical interaction). gst pull down, PMID 9113989; pull down, PMID 9113989
TRIM23 interacts with PIK3R2 (physical association). two hybrid, PMID 25416956